ROCK1 (Rho associated coiled-coil containing protein kinase 1)
Homo sapiens, iPTMnet

Substrates (phosphorylation sites) (31):
- ADD1 (adducin 1): T445 (HPRD); T480 (HPRD); T511 (HPRD); T445 (SIGNOR); T480 (SIGNOR); PMID 10209029
- ARHGAP24 (Rho GTPase activating protein 24): S391 (HPRD); S402 (HPRD); S413 (HPRD); S415 (HPRD); S437 (HPRD); S573 (HPRD); S574 (HPRD); T452 (HPRD); T575 (HPRD); T576 (HPRD); T577 (HPRD); S391 (neXtProt); S402 (neXtProt); S413 (neXtProt); S415 (neXtProt); S437 (neXtProt); T452 (neXtProt); S391 (SIGNOR); S402 (SIGNOR); S413 (SIGNOR); S415 (SIGNOR); S437 (SIGNOR); S573 (SIGNOR); S574 (SIGNOR); T452 (SIGNOR); T575 (SIGNOR); T576 (SIGNOR); T577 (SIGNOR); PMID 16862148
- ARHGAP35 (Rho GTPase activating protein 35): S1150 (SIGNOR); S1236 (SIGNOR); PMID 19103606
- DAPK3 (death associated protein kinase 3): T265 (neXtProt); T299 (neXtProt); T265 (UniProt); T299 (UniProt); PMID 17158456, 15611134, 15367680
- DES (desmin): T17 (HPRD); T76 (HPRD); T77 (HPRD); T17 (SIGNOR); T76 (SIGNOR); T77 (SIGNOR); T17 (UniProt); T76 (UniProt); T77 (UniProt); PMID 10574968, 12686604, 9875213
- DNM1L (dynamin 1L): S637 (neXtProt); PMID 22326220
- DPYSL2 (dihydropyrimidinase like 2): T555 (HPRD); PMID 10818093
- EZR (ezrin): T567 (HPRD); T567 (SIGNOR); PMID 10970850, 11387207, 19386264
- FHOD1 (formin homology 2 domain containing 1): S1131 (SIGNOR); S1137 (SIGNOR); T1141 (SIGNOR); PMID 18239683
- GFAP (glial fibrillary acidic protein): S13 (HPRD); S17 (HPRD); S38 (HPRD); T7 (HPRD); S13 (UniProt); S38 (UniProt); T7 (UniProt); PMID 2114109, 2155236, 7822264, 9099667, 12686604
- KCNK3 (potassium two pore domain channel subfamily K member 3): S336 (SIGNOR); S393 (SIGNOR); PMID 21838752
- LIMK1 (LIM domain kinase 1): T508 (HPRD); T508 (neXtProt); T508 (SIGNOR); T508 (UniProt); PMID 10559936, 10652353, 11340065
- LIMK2 (LIM domain kinase 2): T526 (HPRD); T505 (HPRD); T505 (neXtProt); T505 (SIGNOR); T505 (UniProt); PMID 11018042, 11340065
- MAPK8IP3 (mitogen-activated protein kinase 8 interacting protein 3): S314 (SIGNOR); S364 (SIGNOR); S365 (SIGNOR); S314 (UniProt); S364 (UniProt); S365 (UniProt); PMID 15767678, 19036714
- MSN (moesin): T558 (HPRD); PMID 9516463, 9856983
- MYL12A (myosin light chain 12A): S19 (SIGNOR); T18 (SIGNOR); PMID 12185584
- MYL12B (myosin light chain 12B): S20 (SIGNOR); T19 (SIGNOR); PMID 12185584
- MYL9 (myosin light chain 9): S20 (SIGNOR); S20 (UniProt); PMID 8702756, 11942626
- PFN1 (profilin 1): S138 (neXtProt); S138 (SIGNOR); S138 (UniProt); PMID 18573880, 22479341
- PPP1R12A (protein phosphatase 1 regulatory subunit 12A): T696 (HPRD); T853 (HPRD); T696 (SIGNOR); T696 (UniProt); PMID 10601309, 11931630, 12220642, 12600888, 18077418, 18212344, 18669648, 18767875, 12563012, 8662509, 11719507
- PPP1R12B (protein phosphatase 1 regulatory subunit 12B): T646 (SIGNOR); PMID 22937917
- PTEN (phosphatase and tensin homolog): S229 (SIGNOR); T232 (SIGNOR); S380 (UniProt); T382 (UniProt); T383 (UniProt); PMID 15793569, 11035045
- PTK2 (protein tyrosine kinase 2): S732 (neXtProt); PMID 16760434
- RDX (radixin): T564 (HPRD); T573 (HPRD); PMID 20068231, 9456324
- RND3 (Rho family GTPase 3): S11 (SIGNOR); PMID 15775972
- SOX9 (SRY-box transcription factor 9): S181 (SIGNOR); PMID 20039424
- TP53 (tumor protein p53): S15 (RLIMS-P); PMID 28131915
- TPPP (tubulin polymerization promoting protein): S107 (UniProt); S159 (UniProt); S32 (UniProt); PMID 23093407, 17693641
- TSC2 (TSC complex subunit 2): T1203 (RLIMS-P); PMID 21561859
- VASP (vasodilator stimulated phosphoprotein): S157 (UniProt); PMID 16197368
- VIM (vimentin): S72 (HPRD); PMID 18669648, 19007248, 20068231, 20166139, 9565595
